Preparation of l-Arginine Schiff Bases Modified Chitosan Derivatives and Their Antimicrobial and Antioxidant Properties
Preparation of l-Arginine Schiff Bases Modified Chitosan Derivatives and Their Antimicrobial and Antioxidant Properties. Jingmin Cui, et al. Mar Drugs. 2022 Nov;20(11):688. PMC9696479, S1

Synthesis pathway of chitosan derivatives.
